UGT1A4 (UDP-glucuronosyltransferase 1A4, P22310), Homo sapiens
============================================================

Lipid metabolism enzyme curated in SwissLipids (SLP:000001872). Curated reactions: 3.

1. 1 Calcitriol + 1 UDP-alpha-D-glucuronate => 1 calcitriol 25-O-(beta-D-glucuronide) + 1 H+ + 1 UDP (RHEA:55837)
2. 1 UDP-alpha-D-glucuronate + 1 Calcidiol => 1 UDP + 1 H+ + 1 calcidiol 25-O-(beta-D-glucuronide) (RHEA:55841)
3. 1 Calcidiol + 1 UDP-alpha-D-glucuronate => 1 UDP + 1 calcidiol 3-O-(beta-D-glucuronide) + 1 H+ (RHEA:55845)